Compound: cis-3,4-Leucopelargonidin
KEGG compound C03648

## Properties
- Formula: C15H14O6
- Exact mass: 290.0790
- Mol weight: 290.27

## Reactions
- cis-3,4-Leucopelargonidin + NADP+ <=> Dihydrokaempferol + NADPH + H+ (R03123, EC 1.1.1.219)
- cis-3,4-Leucopelargonidin + 2-Oxoglutarate + Oxygen <=> Pelargonidin + Succinate + CO2 + 2 H2O (R04276, EC 1.14.20.4)
- cis-3,4-Leucopelargonidin + 2-Oxoglutarate + Oxygen <=> Dihydrokaempferol + Succinate + CO2 + H2O (R06540, EC 1.14.20.4)
- cis-3,4-Leucopelargonidin + NADPH + H+ <=> Afzelechin + NADP+ + H2O (R06615, EC 1.17.1.3)

## Pathways
- Flavonoid biosynthesis (map00941)
- Metabolic pathways (map01100)
- Biosynthesis of secondary metabolites (map01110)

## Modules
- Flavonoid biosynthesis, naringenin => pelargonidin (M00138)

## Classification
- Lipids > PK  Polyketides > PK12 Flavonoids > PK1202 Flavans, Flavanols and Leucoanthocyanidins
- Phytochemical compounds > Flavonoids > Flavonoids > Flavan 3,4-diols

## Cross-references
- PubChem: 6429
- ChEBI: 17343
- KNApSAcK: C00020638
- J-GLOBAL: J862.802E
